Pathway figure: mir-100 and mir-22 target known oncogenes that influence the PI3K/AKT/mTOR pathway
Paper: A Link between mir-100 and FRAP1/mTOR in Clear Cell Ovarian Cancer. Ankur K. Nagaraja, et al. Mol Endocrinol. 2010 Feb;24(2):447-463. PMC2817607, F5

Caption: mir-100 and mir-22 target known oncogenes that influence the PI3K/AKT/mTOR pathway. PI3K is comprised of the p85 regulatory subunit (PIK3R1) and the p110 catalytic subunit (PIK3CA). PI3K activation leads to the synthesis of the second messenger PIP3, which recruits AKT to the cell membrane for subsequent phosphorylation and activation. AKT activation has multiple biological consequences including the regulation of cell growth, proliferation, and survival by activating a key downstream effector, the serine/threonine kinase mTOR. The PI3K/AKT/mTOR pathway is frequently activated in clear cell ovarian cancer, usually secondary to gain of function mutations in PIK3CA. We found that mTOR was up-regulated in clear cell ovarian cancer cell lines and repressed by mir-100 on the mRNA and protein levels. mir-100 overexpression also decreased levels of the phosphorylated isoforms of 4EBP1 and p70 S6 kinase, two direct substrates of mTOR kinase activity that mediate mTOR signaling. Two other target oncogenes that were overexpressed in clear cell ovarian cancer also impinge on this pathway. Signaling through FGFRs, such as the mir-100 target FGFR3, induces recruitment and activation of PI3K, and the mir-22 target EVI1 promotes cell survival by stimulating PI3K/AKT signaling. Thus, mir-100 and mir-22 exert tumor suppressor activity through the coordinated repression of multiple components of the PI3K/AKT/mTOR pathway.
